MNXR141733: xylan 1,4-beta-xylosidase

Reaction: 4-Bromophenyl-beta-D-xylopyranoside + H2O = beta-D-xylose + 4-bromophenol
Not balanced or not checked.
Compounds:
- 4-Bromophenyl-beta-D-xylopyranoside (MNXM166329; sabiorkM:21038)
- H2O (WATER; mnx:WATER), H2O, charge 0, SMILES [H]O[H]
- beta-D-xylose (MNXM5071; chebi:28161), C5H10O5, charge 0, SMILES O[C@@H]1[C@@H](O)[C@H](O)OC[C@H]1O
- 4-bromophenol (MNXM6869; chebi:47248), C6H5BrO, charge 0, SMILES OC1=CC=C(Br)C=C1
EC numbers: 3.2.1.37 (xylan 1,4-beta-xylosidase)

The same reaction in each source database:
- SABIO-RK 6982: H2O + 4-Bromophenyl-beta-D-xylopyranoside = beta-D-Xylose + 4-Bromophenol
